CD21: pathway-derived functional interactions
Reactome functional interaction network. Organism: Homo sapiens.

- CD21 is functionally linked, without direction, to [same complex, shared input] C3.
- CD21 is functionally linked, without direction, to [same complex] CD19, CD81, IFITM1.